Anthocyanin biosynthetic pathway (adapted from [11])
Pharmacological Activities and Chemical Stability of Natural and Enzymatically Acylated Anthocyanins: A Comparative Review. Jimena Yañez-Apam, et al. Pharmaceuticals (Basel). 2023 May;16(5). PMC10220857, F3

Anthocyanin biosynthetic pathway (adapted from [11]). CHS (chalcone synthase), CHI (chalcone isomerase), F3H (flavanone 3-hydroxylase), F3′H (flavonoid 3′-hydroxylase), F3′5′H (flavonoid 3′,5′-hydroxylase), DFR (dihydroflavonol 4-reductase), ANS (anthocyanidin synthase), UFGT (flavonoid 3-O-glucosyltransferase), FLS (flavonol synthase), AAT (anthocyanin acyltransferase). “*” means multiplication.
